4-hydroxypropranolol
Homo sapiens, Comparative Toxicogenomics Database, MeSH C001422

Interactions in context:
- CYP2D6 protein results in increased chemical synthesis of 4-hydroxypropranolol (PMID 21184751)
